Fatty acid degradation in Saccharomyces cerevisiae S288C
Subsystem of Dikicioglu2018 - Genome-scale metabolic model of Saccharomyces cerevisiae including comprehensive iron metabolism network (BioModels MODEL1709260000), a genome-scale metabolic model of Saccharomyces cerevisiae S288C. It holds 6 reactions and 3 genes.
The model assigns no subsystems; reactions are grouped by the KEGG pathway of their KEGG reaction, so a group may be only a fragment of its pathway.

reaction | equation | compartment | EC | gene rule | PMID
3-hydroxyacyl-CoA dehydrogenase (3-oxotetradecanoyl-CoA) | (S)-3-hydroxytetradecanoyl-CoA + NAD => 3-oxotetradecanoyl-CoA + H+ + NADH | peroxisome | - | FOX2 [YKR009C] | -
acetyl-CoA C-acyltransferase (lauroyl-CoA) | 3-oxotetradecanoyl-CoA + CoA => acetyl-CoA + lauroyl-CoA | peroxisome | - | POT1 [YIL160C] | -
acetyl-CoA C-acyltransferase (myristoyl-CoA) | 3-oxopalmitoyl-CoA + CoA => acetyl-CoA + myristoyl-CoA | peroxisome | - | POT1 [YIL160C] | -
acetyl-CoA C-acyltransferase (octanoyl-CoA) | 3-oxodecanoyl-CoA + CoA => acetyl-CoA + octanoyl-CoA | peroxisome | - | POT1 [YIL160C] | -
acetyl-CoA C-acyltransferase (decanoyl-CoA) | 3-oxolauroyl-CoA + CoA => acetyl-CoA + decanoyl-CoA | peroxisome | - | POT1 [YIL160C] | -
fatty-acid--CoA ligase (hexadecanoate) | ATP + CoA + palmitate <=> AMP + diphosphate + palmitoyl-CoA | peroxisome | - | FAA2 [YER015W] | -